Pathway figure: MAP kinase signaling pathway of sugarcane infected by S
Paper: Transcriptome Profile Analysis of Sugarcane Responses to Sporisorium scitaminea Infection Using Solexa Sequencing Technology. Qibin Wu, et al. Biomed Res Int. 2013;2013:298920. PMC3830884, F4
Candidate Homo sapiens genes, from OCR of the figure and alias matching: MID2, ST2, GLO1, CDC42

Caption: MAP kinase signaling pathway of sugarcane infected by S. scitaminea.
